Enzyme: L-threonate 3-dehydrogenase
EC 1.1.1.129
Class: Oxidoreductases > Acting on the CH-OH group of donors > With NAD+ or NADP+ as acceptor
Systematic name: L-threonate:NAD+ 3-oxidoreductase
Also called: threonate dehydrogenase; L-threonic acid dehydrogenase

Reaction
- L-threonate + NAD+ = 3-dehydro-L-erythronate + NADH + H+

Reactions in KEGG
- Threonate + NAD+ <=> 3-Dehydro-L-threonate + NADH + H+ (R03733)

Substrates
- L-threonate; NAD+

Products
- 3-dehydro-L-erythronate; NADH; H+

Pathways
- Ascorbate and aldarate metabolism (map00053)
- Metabolic pathways (map01100)

History
- EC 1.1.1.129 created 1972

References
- ASPEN AJ and JAKOBY WB. L-THREONIC ACID DEHYDROGENASE: PURIFICATION AND PROPERTIES. J Biol Chem 239:710-3 (1964) PMID:14154441
